PLC signaling in B cells
Pathway-selective suppression of chemokine receptor signaling in B cells by LPS through downregulation of PLC-β2. Aiko-Konno Shirakawa, et al. Cell Mol Immunol. 2010 Nov;7(6):428-439. PMC3343318, F6

PLC signaling in B cells. The principal isoforms of PLC-β in hematopoietic cells are PLC-β2 and PLC-β3. They can be activated by βγ-dimers or Gα subunits of the Gq family of heterotrimeric G proteins that are coupled to seven transmembrane receptors. PLC-βs can be inhibited by PKA, and expression of PLC-β2 can be downregulated by LPS (this report), which signals through TLR4. PLC converts PIP2 to DAG and IP3. IP3 binding to the IP3R on the ER leads to a rise in cytoplasmic calcium by the release of calcium from ER stores and, indirectly, by opening store-operated plasma membrane calcium channels, the major ones being CRAC. DAG and IP3 can also be produced by PLC-γ2, activated primarily through signals from the BCR. There is an alternate calcium release pathway from BCR through cADPR to RYR3 in the ER. There is a possible cross-talk pathway from G protein through PI3Kγ, PIP3 and Bruton's tyrosine kinase to activate PLC-γ2, but we found that inhibiting PI3K with wortmannin or Ly294002 had no effect on chemokine-induced calcium flux (see text). DAG, together with calcium, can bind to the GEF CalDAG-GEFI, leading to integrin activation. DAG can also enhance integrin avidity for adhesion proteins through a PKC-dependent pathway. Calcium has roles in uropod release at the back of migrating cells by contributing to the activation of myosin II and the activity of synaptotagmins, which are important for lysosome fusion. Arrows show positive effects. Solid lines ending in bars show inhibitory effects. Pharmacological inhibitors used in this study are shown in brackets. Downregulation of PLC-β2 demonstrated in this study is shown using the dashed line. For relevant references, see text and Refs. 52 and 53. BCR, B-cell receptor; cADPR, cyclic ADP ribose; CRAC, calcium release-activated calcium channels; DAG, diacylglycerol; ER, endoplasmic reticulum; GEF, guanine nucleotide exchange factor; IP3, inositol 1,4,5-trisphosphate; IP3R, inositol trisphosphate receptor; LPS, lipopolysaccharide; MLCK, myosin light chain kinase; PIP2, phosphatidylinositol 4,5-bisphosphate; PIP3, phosphatidylinositol 3,4,5-trisphosphate; PI3K, phosphatidylinositol 3-kinase; PKA, protein kinase A; PKC, protein kinase C; PLC, phospholipase C; RYR3, ryanodine receptor 3; STIM1, stromal interaction molecule 1; TLR, Toll-like receptor.

Possible Homo sapiens genes, matched automatically to the figure's text: TLR4, BCR, TIRAP, MYD88, LYN, SYK, BLNK, BTK, RYR3, STIM1
